CDH5 (cadherin 5, type 2 (vascular endothelium))
Signalling relations curated in SPIKE. Organism: Homo sapiens.

Interacts with: SHC1 [PMID 11950700]; PARD6A (IP) [PMID 17057644]; PARD6G (IP) [PMID 17057644]; KDR [PMID 11950700]; CTNNA1 [PMID 17057644]; CTNNB1 [PMID 17057644]; PARD3 [PMID 17057644]